Curated chemical-gene interactions, Comparative Toxicogenomics Database
Organism: Homo sapiens

Effects on cell and tissue processes:
- [[Cadmium Chloride results in increased abundance of Cadmium] which affects fatty acid metabolic process] which results in increased abundance of the compound, in Adipocytes, Cells, Cultured (PMID 35301059)

Compound: beta-hydroxymyristic acid (MeSH C009893)
